MNXR182861: acyl-CoA:electron-transfer flavoprotein 2,3-oxidoreductase

Reaction: Reduced electron-transferring flavoprotein (MNXM162270) + Dehydroacyl-CoA (MNXM741125) = Electron-transferring flavoprotein (MNXM2228) + Acyl-CoA (MNXM729261)
Not balanced or not checked.
EC numbers: 1.3.8.8 (long-chain-acyl-CoA dehydrogenase)

The same reaction in each source database:
- ModelSEED rxn39265 (acyl-CoA:electron-transfer flavoprotein 2,3-oxidoreductase): Acyl-CoA + Electron-transferring flavoprotein = Dehydroacyl-CoA + Reduced electron-transferring flavoprotein
